# AR-SIRT1 complex

Organism: Homo sapiens
Source: CORUM
Cell line: HEK293 cells; LNCaP cells
Purification: coimmunoprecipitation; fluorescence microscopy
Reference: PMID 16923962

SIRT1 (Sir2, a class III HDAC) represses androgen-induced AR signaling by a mechanism that involves direct binding to the AR hinge and requires both the nicotinamide adenine dinucleotide-dependent catalytic function of SIRT1 and deacetylation of the lysine residues 630/632/633 in the AR-hinge region that are targeted by p300 and P/CAF. Moreover, SIRT1 inhibits p300-mediated interaction between the AR N- and C-termini (PMID: 17940184).

Subunits (2):
- SIRT1 (sirtuin 1): NAD-dependent protein deacetylase sirtuin-1
- AR (androgen receptor): Androgen receptor

Functions: nucleus; regulation of DNA-templated transcription; response to testosterone; cellular response to steroid hormone stimulus
Disease: DHT-induced prostate cancer cellular contact-independent growth is blocked by SIRT1, providing a direct functional link between the AR, which is a critical determinant of progression of human prostate cancer, and the sirtuins.
Drugs: Using luciferase reporter gene assays in HEK293 cells, it was shown that (the non-FDA approved drug) DHT induced gene expression of the AR-SIRT1 complex from the PSA promoter (PMID: 16923962). Coexpression of SIRT1 reduced DHT-induced AR transcriptional activity by 50%.
